CTP biosynthesis via de novo pathway in Prochlorococcus marinus (strain MIT 9215)

Class: Pyrimidine metabolism

Sub-pathway: UDP from UMP (UMPK route)
Step 1 of 1: Uridylate kinase, gene pyrH (P9215_06031), UniProt A8G3N7, EC 2.7.4.22
  UMP + ATP = UDP + ADP [RHEA:24400]
  Regulation: Inhibited by UTP.
  Location: Cytoplasm
  Function: Catalyzes the reversible phosphorylation of UMP to UDP.
  Evidence for the pathway: by sequence model

Sub-pathway: CTP from UDP
Step 2 of 2: CTP synthase, gene pyrG (P9215_19621), UniProt A8G7J4, EC 6.3.4.2
  UTP + L-glutamine + ATP + H2O = CTP + L-glutamate + ADP + phosphate + 2 H(+) [RHEA:26426]
  L-glutamine + H2O = L-glutamate + NH4(+) [RHEA:15889]
  UTP + NH4(+) + ATP = CTP + ADP + phosphate + 2 H(+) [RHEA:16597]
  Regulation: Allosterically activated by GTP, when glutamine is the substrate; GTP has no effect on the reaction when ammonia is the substrate. The allosteric effector GTP functions by stabilizing the protein conformation that binds the tetrahedral intermediate(s) formed during glutamine hydrolysis. Inhibited by the product CTP, via allosteric rather than competitive inhibition.
  Function: Catalyzes the ATP-dependent amination of UTP to CTP with either L-glutamine or ammonia as the source of nitrogen. Regulates intracellular CTP levels through interactions with the four ribonucleotide triphosphates.
  Evidence for the pathway: by sequence model
